# Fisetin
KEGG compound C10041
Also called: 7,3',4'-Trihydroxyflavonol

Properties
  Formula: C15H10O6
  Exact mass: 286.0477
  Mol weight: 286.24

Classification
  Lipids > PK  Polyketides > PK12 Flavonoids > PK1211 Flavones and Flavonols
  Phytochemical compounds > Flavonoids > Flavonoids > Flavonols

Cross-references
  CAS: 528-48-3
  PubChem: 12227
  ChEBI: 42567
  LIPIDMAPS: LMPK12111566
  KNApSAcK: C00004579
  PDB-CCD: FSE[PDBj]
  J-GLOBAL: J1.584I
